Reaction: 3-hydroxyisovaleryl-CoA + (R)-carnitine = 3-hydroxyisovalerylcarnitine + CoA
Mass and charge balanced.
Compounds:
- 3-hydroxyisovaleryl-CoA (MNXM1104561; chebi:62555), C26H40N7O18P3S, charge -4, SMILES CC(C)(O)CC(=O)SCCNC(=O)CCNC(=O)[C@H](O)C(C)(C)COP(=O)([O-])OP(=O)([O-])OC[C@H]1O[C@@H](N2C=NC3=C2N=CN=C3N)[C@H](O)[C@@H]1OP(=O)([O-])[O-]
- (R)-carnitine (MNXM1105737; chebi:16347), C7H15NO3, charge 0, SMILES C[N+](C)(C)C[C@H](O)CC(=O)[O-]
- 3-hydroxyisovalerylcarnitine (MNXM150917; chebi:73027), C12H23NO5, charge 0, SMILES CC(C)(O)CC(=O)OC(CC(=O)[O-])C[N+](C)(C)C
- CoA (MNXM727276; chebi:57287), C21H32N7O16P3S, charge -4, SMILES CC(C)(COP(=O)([O-])OP(=O)([O-])OC[C@H]1O[C@@H](N2C=NC3=C2N=CN=C3N)[C@H](O)[C@@H]1OP(=O)([O-])[O-])[C@@H](O)C(=O)NCCC(=O)NCCS

The same reaction in each source database:
- BiGG: Coenzyme A + 3-Hydroxy-Isovaleryl Carnitine = L-Carnitine + 3-Hydroxyisovaleryl Coenzyme A

Names: (3-Hydroxyisovalerylcoa->3-Hydroxyisovalerylcarnitine)

Source identifiers: BiGG FAOXC5OHc
MetaNetX MNXR157403
